SynGO synapse annotation of Actr3
Organism: Rattus norvegicus
Type: Gene Ontology causal activity model
Rationale: Knockdown of ARP2/3 results in a lower spine density. 8/2/2018 Pim - Data looks at cocalization of PSD95 and SV2 spots as a readout for synapse formation. Authors show that ACTR3 is located at the postsynaptic side. ACTR3 is a known actin remodeling protein part of the Arp2/3 complex.. Experimental description: Cell Culture and Transfection-Hippocampal low density cultures were prepared as described previously (18). Reference 18 is entitled: Rat Hippocampal Neurons in Low-density Culture (Banker, G., and Goslin, K., eds) pp. 339-370, MIT Press, Cambridge, MA

Annotated activities:
1. activity of Actr3 [RNAi, cell-based assay, wide-field fluorescence microscopy: PMID 18430734]
   part of: postsynaptic actin cytoskeleton organization (occurs in glutamatergic synapse (part of hippocampal formation)) [PMID 18430734]

Gene products: Actr3